Text mining of the figure suggests these Homo sapiens genes: NLRP3, FGF19, WAPL

Caption: BDX-01 alleviates colitis by regulating the FXR/NLRP3 inflammasome signaling pathways in intestinal mucosal barriers by modulating the gut microbiota and bile acids. (A) During colitis progression, an imbalance in the gut microbiota leads to the invasion of pathogenic bacteria, such as Proteobacteria, intestinal barrier damage, macrophage infiltration, activation of intestinal epithelial cells and the macrophage inflammasome signaling pathway, and proinflammatory cytokine production. Reduction in intestinal BSH-producing bacteria alters BA unconjugation and lowers the unconjugated/conjugated primary BA ratios. Increases in conjugated BA, such as TβMCA, inhibit the farsenoid X receptor (FXR). FXR in intestinal epithelial cells and macrophages is inhibited in a BA-dependent manner, texacerbating NLRP3 inflammasome activation. (B) In the treatment of colitis, BDX-01 improves gut dysbiosis, promotes the recovery of BSH-producing bacteria, such as Firmicutes and Actinobacteria, restores gut deconjugation, increases unconjugated/conjugated primary BA ratios, and activates FXR. BDX-01 and its metabolites directly activate FXR. FXR activation in intestinal epithelial cells and macrophages suppresses the NLRP3 inflammasome activation, downregulate the proinflammatory factors, and ameliorate colitis.
Paper: Bacteroides dorei BDX-01 alleviates DSS-induced experimental colitis in mice by regulating intestinal bile salt hydrolase activity and the FXR-NLRP3 signaling pathway. Xiaowei Sun, et al. Front Pharmacol. 2023;14:1205323. PMC10244678, F9
Pathway figure: Bacteroides dorei BDX-01 alleviates DSS-induced experimental colitis in mice by regulating intestinal bile salt hydrolase activity and the FXR-NLRP3 signaling pathway
